Curated chemical-gene interactions, Comparative Toxicogenomics Database
Organism: Rattus norvegicus

Effects on cell and tissue processes:
- [linsidomine results in increased lipid catabolic process] which results in increased abundance of the compound, in Myocytes, Cardiac, Cells, Cultured (PMID 28086193)

Compound: pentanal (MeSH C046012)
